Relations of Homo sapiens 1D-myo-inositol 3-phosphate(2-) in HumanCyc, through Pathway Commons
Pathway Commons derived these pairs by rule from the database's reactions. Any PMIDs belong to those reactions, and may not test the pair.

1D-myo-inositol 3-phosphate(2-) is produced from 1D-myo-inositol 3,4-biphosphate(4-).